A drug

## Properties
  Formula: C26H29F2N3O2
  Exact mass: 453.2228
  Mol weight: 453.52

## Efficacy
  Anti-endometriosis, Hydroxysteroid 17-beta dehydrogenase 1 inhibitor

## Targets
  HSD17B1

## Pathways of the targets
  Steroid hormone biosynthesis (hsa00140)
  Ovarian steroidogenesis (hsa04913)

This drug is Linustedastat (USAN/INN).
KEGG drug D13078

## Classification
  Target-based classification of drugs > Enzymes > Oxidoreductases (EC1) > Dehydrogenases > HSD17B1

## Comment
  Treatment endometriosis related pain

## Cross-references
  CAS: 2254299-48-2
  PubChem: 507530393
